Pathway figure: Role of 1,25(OH)2D3 in myofibroblast differentiation and extracellular matrix deposition in TGFB1-induced nasal polyp-derived fibroblasts and nasal ex vivo organ culture
Paper: Vitamin D attenuates myofibroblast differentiation and extracellular matrix accumulation in nasal polyp-derived fibroblasts through smad2/3 signaling pathway. Seoung-Ae Lee, et al. Sci Rep. 2017;7:7299. PMC5544725, F7
Text mining of the figure suggests these Homo sapiens genes: SMAD2, SMAD3, VDR

Caption: Role of 1,25(OH)2D3 in myofibroblast differentiation and extracellular matrix deposition in TGF-β1-induced nasal polyp-derived fibroblasts and nasal ex vivo organ culture. 1,25(OH)2D3 suppressed myofibroblast differentiation and extracellular matrix production by reducing acetylation of histone 3 through inactivation of the Smad2/3 signaling pathway associated with vitamin D receptors, resulting in prevention of collagen contractile activity and cell migration in the upper airway under TGF-β1 stimulus.
